MGM101 (SGD:S000003905)
GO-CAM causal activity model. Organism: Saccharomyces cerevisiae S288C.

Annotated activities:
- MGM101 has DNA/DNA annealing activity; part of mitochondrion DNA recombination (part of mitochondrial DNA repair) [direct assay, mutant phenotype: PMID 22027892]
- MGM101 acts in DNA repair [mutant phenotype: PMID 10209025]
- MGM101 acts in interstrand cross-link repair [genetic interaction: PMID 22912599]
- MGM101 has single-stranded DNA binding [direct assay, mutant phenotype: PMID 22948312]
Other statements:
- MGM101 (located in mitochondrial nucleoid) [direct assay: PMID 10209025]
- MGM101 (located in mitochondrial nucleoid) [direct assay: PMID 10869431]
- MGM101 (located in mitochondrion) [high throughput direct assay: PMID 16823961]
- MGM101 (located in mitochondrion) [high throughput direct assay: PMID 24769239]